Reaction: (-)-bursehernin (MNXM148982) + Reduced flavin (MNXM728242) + O2 (MNXM735438) = (-)-5'-demethylyatein (MNXM162440) + Flavin (MNXM729101) + H2O (WATER)
Not balanced or not checked.

The same reaction in each source database:
- ModelSEED: O2 + Reduced flavin + (-)-5'-desmethoxy-yatein = H2O + H+ + Flavin + (-)-5'-demethylyatein

Names: bursehernin 5'-monooxygenase
EC numbers: 1.14.14.131 (bursehernin 5'-monooxygenase)
Source identifiers: ModelSEED rxn44567
MetaNetX MNXR185797
